MNXR153350: Dihydropteridine reductase

Reaction: NADP(+) + 5,6,7,8-tetrahydropteridine = 6,7-Dihydropteridine + NADPH
Not balanced or not checked.
Compounds:
- NADP(+) (MNXM5; chebi:58349), C21H25N7O17P3, charge -3, SMILES NC(=O)C1=CC=C[N+]([C@@H]2O[C@H](COP(=O)([O-])OP(=O)([O-])OC[C@H]3O[C@@H](N4C=NC5=C4N=CN=C5N)[C@H](OP(=O)([O-])[O-])[C@@H]3O)[C@@H](O)[C@H]2O)=C1
- 5,6,7,8-tetrahydropteridine (MNXM733957; biggM:thptdn)
- 6,7-Dihydropteridine (MNXM733587; biggM:dhptdn)
- NADPH (MNXM738702; chebi:57783), C21H26N7O17P3, charge -4, SMILES NC(=O)C1=CN([C@@H]2O[C@H](COP(=O)([O-])OP(=O)([O-])OC[C@H]3O[C@@H](N4C=NC5=C4N=CN=C5N)[C@H](OP(=O)([O-])[O-])[C@@H]3O)[C@@H](O)[C@H]2O)C=CC1
EC numbers: 1.5.1.34 (6,7-dihydropteridine reductase)

The same reaction in each source database:
- BiGG DHPTDNR (Dihydropteridine reductase): Nicotinamide adenine dinucleotide phosphate + 5,6,7,8-tetrahydropteridine = 6,7-Dihydropteridine + 3 H+ + Nicotinamide adenine dinucleotide phosphate - reduced
